(Glc)1 (GlcNAc)1 (Kdo)1 (Lgro-manHep)2 (P)2
KEGG glycan G12220

## Properties
* Mass: 1147.8
* Composition: (Glc)1 (GlcNAc)1 (Kdo)1 (Lgro-manHep)2 (P)2

## Cross-references
* CCSD
* GlyTouCan: G69379TS
* JCGGDB: JCGG-STR015893
